Organism: Arabidopsis thaliana
Source: AraCyc PMN 17

Reaction steps:
1. feruloyl-CoA + 16-hydroxypalmitate => coenzyme A + 16-feruloyloxypalmitate (EC 2.3.1.188)
   enzyme: omega-hydroxypalmitate O-feruloyl transferase, encoded by AT5G63560, AT1G65450, AT4G31910
   enzyme: omega-hydroxypalmitate O-feruloyl transferase, encoded by AT3G48720; activated by Ca2+; inhibited by Mn2+, Ba2+, Zn2+, Cu2+, Mg2+, Ni2+; evidence: PMID 22158675, 16289150. Note: DCF (Deficient in Cutin Ferulate) is a hydroxycinnamoyl transferase that plays a role in cutin biosynthesis. This cytosolic enzyme is a member of the large BAHD family of acyl-CoA-dependent acyl-transferases. Not surprisingly, its transcripts are expressed in the epidermal cells of aerial tissues where it participates in the production of aliphatic monomomers of the protective cuticle in Arabidopsis thaliana. Enzymatic activity and cell wall composition assays using dcf mutant plants suggests that the main function of this enzyme is to produce 16-feruloyloxypalmitate [PMID 22158675]. The specificity of this enzyme was measured in vitro using purfied His-tagged DCF expressed in E.coli. The enzyme, using feruloyl-CoA, was most active on 16-hydroxypalmitate. It showed moderate activity with other ω-hydroxy fatty acids of comparable length, namely, 15-hydroxypentadecanoate and 17-hydroxy-hepadecanoic acid [PMID 22158675], however, these odd-numbered acids have not been observed in Arabidopsis thaliana cutin or suberin [PMID 16289150] and are unlikely to be physiologically relevant. In addition, DCF showed little or no activity with longer chain (C20 and C22) and shorter chain (C12) ω-hydroxy fatty acids, as well as with other fatty acids, monolignols, and shikimic acid [PMID 22158675]. Its activity with different hydroxycinnamate-CoA acyl donors demonstrated that DCF prefers sinapoyl-CoA to feruloyl-CoA, however, 16-feruloyloxypalmitate appears to be the most biologically relevant product in cutin. Aliphatic esters that contain p-coumarate have also been found in Arabidopsis cuticles, however, the low in vitro activity of DCF with 4-coumaroyl-CoA suggests that a different enzyme likely catalyzes the formation of these compounds in vivo [PMID 22158675]. Interestingly, despite the 90% loss of ferulate from the leaves of dcf mutants, these plants appeared normal when evaluated for several cutin-related phenotypes including cuticle permeability, response to bacterial or necrotrophic fungal pathogens, and susceptibility to herbivore feeding, leaving open the question of how DCF may contribute to growth, development, abiotic stress tolerance, and defense in Arabidopsis [PMID 22158675].
   enzyme: ω-hydroxypalmitate O-feruloyl transferase, encoded by AT5G41040; evidence: PMID 19846769, 19759341. Note: RWP1 (Reduced levels of Wall-bound Phenolics 1) is a hydroxycinnamoyl transferase that plays a role in suberin biosynthesis [PMID 19846769]. It has also been called HHT (Hydroxycinnamoyl- CoA:ω-hydroxyacid O-Hydroxycinnamoyltransferase) [PMID 19846769] and ASFT (Aliphatic Suberin Feruloyl-Transferase) [PMID 19759341] based on its activity. This enzyme is a member of the large BAHD family of acyl-CoA-dependent acyl-transferases. Enzymatic activity and root and seed suberin composition assays using rwp1 mutant plants suggest that the main function of this enzyme is to produce the 16-feruloyloxypalmitate component of aromatic suberin [PMID 19846769]. The likely function of this enzyme in suberin biosynthesis is further supported by the evidence that its transcripts are expressed in suberized portions of the plant [PMID 19759341]. The specificity of this enzyme was measured in vitro using purfied His-tagged RWP1/HHT/ASFT expressed in E.coli. The enzyme, using feruloyl-CoA, was most active on 16-hydroxypalmitate, but also showed a low level of actitivity against a few primary alcohols, including 1-heptanol and 1-octanol [PMID 19846769]. In addition, its activity with different hydroxycinnamate-CoA acyl donors demonstrated that RWP1/HHT/ASFT prefers feruloyl-CoA, but it can also use 4-coumaroyl-CoA with a four-fold reduction in activity. This latter activity may not be biologically relevant because rwp1 mutants do not show an altered level of p-coumarate in their suberin [PMID 19846769]. Plants with a mutation in RWP1/HHT/ASFT show increased permeability to salt in their roots and seed coats, consistent with their loss of suberin's protective features. Consequently, the mutant seeds are more sensitive to salt during germination [PMID 19846769].

Genes (8): FACT, DCF, GLC, RWP1, BAT1, CER2, AT1G27620, AT1G03390

This is the pathway esterified suberin biosynthesis

Identifier: PWY-7120
Pathway class: Metabolic Clusters; Plant Cell Structures
Linked pathways: 16-hydroxypalmitate -> suberin monomers biosynthesis
References: PMID 19759341, 19846769, 17259262

Summary:
Supporting evidence for this pathway in Arabidopsis thaliana col: Enzyme(s) that catalyzes one or more of the key reactions in this pathway were predicted in Arabidopsis thaliana col. Summary from MetaCyc: Suberin is a polymeric plant cell wall constituent mainly found in the epidermal tissues of underground plant parts. Suberin consists of two domains, a polyaromatic and a polyaliphatic domain. The polyaromatics are predominately located within the primary cell wall, and the polyaliphatics are located between the primary cell wall and the plasmalemma. The two domains are supposed to be cross-linked. Esterification of the different aliphatic monomers to the aromatic components and glycerol may be an important means of achieving the cross-linking that is required to form a protective hydrophobic polymeric matrix [PMID 19846769].
